# UGT8, UDP glycosyltransferase 8 (Macaca mulatta)

Lipid-related gene in the LIPID MAPS Proteome Database (LMP014994). Gene ID 702979. UniProt F7BAK1.

Alternate names: UDP glycosyltransferase 8; UDP glycosyltransferase 8 (UDP-galactose ceramide galactosyltransferase);
Map Location: chromosome:5
Similarity: Belongs to the UDP-glycosyltransferase family.
KEGG pathways: Cerebroside and sulfatide biosynthesis; Metabolic pathways; Sphingolipid metabolism
GO function: transferase activity, transferring hexosyl groups (IEA)
GO process: axon cargo transport (IEA); cytoskeleton organization (IEA); neuron projection morphogenesis (IEA); paranodal junction assembly (IEA); protein localization to paranode region of axon (IEA)
Domains: UDP-glucuronosyl/UDP-glucosyltransferase